Reaction: [methionine synthase]-methylcob(I)alamin,S-adenosylhomocysteine:NADP+ oxidoreductase
KEGG reaction R05182

## Equation
2 S-Adenosyl-L-methionine + 2 [Methionine synthase]-cob(II)alamin + NADPH + H+ <=> 2 [Methionine synthase]-methylcob(III)alamin + 2 S-Adenosyl-L-homocysteine + NADP+

## Compounds
- NADPH (C00005, C21H30N7O17P3)
- NADP+ (C00006, C21H29N7O17P3)
- S-Adenosyl-L-methionine (C00019, C15H22N6O5S)
- S-Adenosyl-L-homocysteine (C00021, C14H20N6O5S)
- H+ (C00080, H)
- [Methionine synthase]-cob(II)alamin (C06409, C62H89CoN13O14P. C7H8N4O2R2)
- [Methionine synthase]-methylcob(III)alamin (C06410, C63H92CoN13O14P. C7H8N4O2R2)

## Substrate-product pairs
- NADPH / NADP+ (RC00001)
- S-Adenosyl-L-methionine / S-Adenosyl-L-homocysteine (RC00003)
- [Methionine synthase]-cob(II)alamin / [Methionine synthase]-methylcob(III)alamin (RC01144)

## Enzymes
- 2.1.1.136 chlorophenol O-methyltransferase (EC 1.16.1.8)

## Cross-references
- RHEA: 23911
